herbacetin
Mus musculus, Comparative Toxicogenomics Database, MeSH C581534

Interactions in context:
- herbacetin inhibits the reaction [Dietary Fats results in increased activity of FASN protein] (PMID 29653099)
- herbacetin inhibits the reaction [Dietary Fats results in increased activity of G6PD protein] (PMID 29653099)
- herbacetin inhibits the reaction [Dietary Fats results in increased activity of GPT protein] (PMID 29653099)
- herbacetin inhibits the reaction [Dietary Fats results in increased expression of SREBF1 mRNA] (PMID 29653099)
- herbacetin inhibits the reaction [Dietary Fats results in increased expression of SREBF2 mRNA] (PMID 29653099)

Effects on cell and tissue processes:
- herbacetin inhibits the reaction [Dietary Fats results in decreased carnitine O-palmitoyltransferase activity], in Liver (PMID 29653099)
- herbacetin inhibits the reaction [Dietary Fats results in increased cholesterol biosynthetic process], in Liver (PMID 29653099)
- herbacetin inhibits the reaction [Dietary Fats results in increased fatty acid beta-oxidation], in Liver (PMID 29653099)
- herbacetin inhibits the reaction [Dietary Fats results in increased L-aspartate:2-oxoglutarate aminotransferase activity], in Liver (PMID 29653099)
- herbacetin inhibits the reaction [Dietary Fats results in increased lipid droplet formation], in Liver (PMID 29653099)
- herbacetin inhibits the reaction [Dietary Fats results in decreased malic enzyme activity], in Liver (PMID 29653099)
- herbacetin inhibits the reaction [Dietary Fats results in increased triglyceride biosynthetic process], in Liver (PMID 29653099)
